Complex: KCNE2-KCNH2 complex
Species: Homo sapiens
Database: CORUM
Synonyms: ATFB4-ERG complex
Functions: voltage-gated potassium channel activity; voltage-gated potassium channel complex; potassium ion transmembrane transport; voltage-gated potassium channel activity involved in cardiac muscle cell action potential repolarization
Cell line: in vitro
Purification: affinity chromatography technology
Reference: PMID 10219239

Subunits (2):
- KCNE2 (potassium voltage-gated channel subfamily E regulatory subunit 2): Potassium voltage-gated channel subfamily E member 2
- KCNH2 (potassium voltage-gated channel subfamily H member 2): Voltage-gated inwardly rectifying potassium channel KCNH2
